MNXR101080: Lipoyl-adenylate protein ligase

Reaction: Lipoate (protein bound) (MNXM147499) + AMP (MNXM728294) = Lipoyl-AMP (MNXM732890)
Not balanced or not checked.
Compounds:
- Lipoate (protein bound) (MNXM147499; biggM:lipopb)
- AMP (MNXM728294; chebi:456215), C10H12N5O7P, charge -2, SMILES NC1=NC=NC2=C1N=CN2[C@@H]1O[C@H](COP(=O)([O-])[O-])[C@@H](O)[C@H]1O
- Lipoyl-AMP (MNXM732890; biggM:lipoamp)

The same reaction in each source database:
- BiGG LIPAMPL (Lipoyl-adenylate protein ligase): AMP C10H12N5O7P + Lipoate (protein bound) = Lipoyl-AMP
- BiGG LIPAMPLm (Lipoyl-adenylate protein ligase(mitochondrial)): AMP C10H12N5O7P + Lipoate (protein bound) = Lipoyl-AMP
